Reaction: Xanthine + Nitrite <-> Urate + Nitric oxide (SABIO-RK)

Bos taurus: xanthine oxidase (EC 1.17.3.2), XDH (P80457). Source: Characterization of the magnitude and kinetics of xanthine oxidase-catalyzed nitrite reduction. Evaluation of its role in nitric oxide generation in anoxic tissues (PMID 11312267).
  Nitrite + Xanthine => Nitric oxide + Urate; rate law Michaelis-Menten; 37 °C; concentration(Nitrite) 0.001 M, kcat 0.68 s^-1, concentration(Xanthine) 1e-06 to 2e-05 M, Km(Xanthine) 1.46e-06 M, concentration(unknown compound) 0.02 mg/ml, Vmax 2.25e-06 mol s^-1 g^-1
  Nitrite + Xanthine => Nitric oxide + Urate; rate law Michaelis-Menten; 37 °C; concentration(Xanthine) 5e-06 M, Vmax 8.31e-06 mol s^-1 g^-1, Km(Nitrite) 0.00246 M, concentration(unknown compound) 0.02 mg/ml, kcat 2.49 s^-1, concentration(Nitrite) 5e-06 to 0.0025 M
  Nitrite + Xanthine => Nitric oxide + Urate; concentration(Xanthine) 1e-05 M, concentration(Nitrite) 0.001 M, concentration(Enzyme) 0.02 mg/ml, Vmax 2.15e-06 ± 1e-07 mol s^-1 g^-1
  Xanthine + Nitrite => Nitric oxide + Urate; concentration(Enzyme) 0.02 mg/ml, concentration(Xanthine) 1e-05 M, Vmax 1.87e-06 ± 9e-08 mol s^-1 g^-1, concentration(Nitrite) 0.001 M
  Xanthine + Nitrite => Nitric oxide + Urate; concentration(Nitrite) 0.001 M, Vmax 3.4e-07 ± 3e-08 mol s^-1 g^-1, concentration(Xanthine) 1e-05 M, concentration(Enzyme) 0.02 mg/ml
  Nitrite + Xanthine => Urate + Nitric oxide; rate law Competitive substrate inhibition; 37 °C; concentration(Nitrite) 5e-06 to 4e-05 M, Ki(Xanthine) 5.3e-05 M, Vmax 1.89e-08 to 1.489e-07 mol s^-1 g^-1, concentration(Xanthine) 0 to 0.0001 M, Km(Xanthine) 1.2e-08 to 1e-06 M, concentration(unknown compound) 0.02 mg/ml